MNXR111645: R08064

Reaction: H(+) + 9-ribosyl-trans-zeatin 5'-phosphate + phosphate = 9-ribosyl-trans-zeatin 5'-diphosphate + H2O
Mass and charge balanced.

The same reaction in each source database:
- KEGG R08064: trans-Zeatin riboside diphosphate + H2O <=> trans-Zeatin riboside monophosphate + Orthophosphate
- MetaCyc RXN-4312: trans-zeatin riboside diphosphate + H2O => H+ + trans-zeatin riboside monophosphate + phosphate
- ModelSEED rxn11694 (R08064): H2O + trans-Zeatin riboside diphosphate = Phosphate + 2 H+ + trans-Zeatin riboside monophosphate
- ModelSEED rxn32534 (RXN-4312; rxn1156_p): H2O + trans-Zeatin riboside diphosphate = Phosphate + 2 H+ + trans-Zeatin riboside monophosphate
